Compound: Cyanofenphos
KEGG compound C18973

[Properties]
  Formula: C15H14NO2PS
  Exact mass: 303.0483
  Mol weight: 303.32

[Classification]
  Pesticides > Obsolete pesticides > Insecticides > Organophosphorus insecticides

[Cross-references]
  CAS: 13067-93-1
  PubChem: 124489645
  ChEBI: 82112
